Selenium
Bos taurus, Comparative Toxicogenomics Database, MeSH D012643

Selenium deficiency results in decreased activity of protein:
- GPX1 (PMID 11456113)
- GPX3 (PMID 19181766)

Selenium deficiency results in decreased expression of mRNA:
- GPX1, SELENOP (PMID 11456113)

Selenium deficiency results in increased expression of mRNA:
- HMOX1 (PMID 16209660)

Selenium deficiency results in increased expression of protein:
- HMOX1 (PMID 16209660)

Selenium results in increased expression of mRNA:
- SELENOP (PMID 17235168)

Interactions in context:
- Selenium deficiency promotes the reaction [TNF protein results in increased abundance of 15-hydroxy-5,8,11,13-eicosatetraenoic acid] (PMID 11165876)
- Selenium deficiency promotes the reaction [TNF protein results in increased abundance of Epoprostenol] (PMID 11165876)
- Selenium deficiency promotes the reaction [TNF protein results in increased abundance of Thromboxane A2] (PMID 11165876)

Effects on cell and tissue processes:
- Selenium affects positive regulation of male gonad development, in Genitalia, Male (PMID 24897786)
